# TPP regulon

Organism: Stenotrophomonas maltophilia K279a
Source: RegPrecise 3
Regulator type: RNA regulatory element
Size: 3 genes in 2 operons
Method: comparative genomics reconstruction; positions are relative to the first gene's start codon

Regulated operons:
- omp_thi-pnuT. Element: TCACCTGAAGCGGGG... at -168 (score 62.6). Genes: omp_thi (Smlt0190): Predicted thiamin-specific outer membrane transporter, TonB-dependent; pnuT (Smlt0189): Predicted thiamin transporter PnuT.
- thiC. Element: CACCAAGAAGCGGGG... at -184 (score 60). Genes: thiC (Smlt3909): Thiamin biosynthesis protein ThiC.

Biological process: Thiamine biosynthesis
Effector: Thiamine pyrophosphate
Regulator family: RF00059
Regulog: TPP - Xanthomonadales
